One subsystem of OptFlux repository model iMA871, a genome-scale metabolic model of an organism that the file does not name: 1 reaction and 2 genes.

1. Guanylate kinase, EC 2.7.4.8
   GMP_C10H14N5O8P + dATP_C10H16N5O12P3 ⇌ dADP_C10H15N5O9P2 + GDP_C10H15N5O11P2  (cytoplasm)
   Genes: g143052 or g130364

Genes: g143052, g130364

Subsystem: Purine conversions